A KEGG ortholog group

Reactions catalysed:
3-Oxodecanoate + Anthraniloyl-CoA <=> CoA + 2-Heptyl-4(1H)-quinolone + CO2 + H2O (R10589)
Octanoyl-CoA + L-Cysteinyl-protein <=> S-Octanoyl-L-cysteinyl-protein + CoA (R10590)
S-Octanoyl-L-cysteinyl-protein + (2-Aminobenzoyl)acetate <=> 1-(2-Aminophenyl)decane-1,3-dione + CO2 + L-Cysteinyl-protein (R11589)
1-(2-Aminophenyl)decane-1,3-dione <=> 2-Heptyl-4(1H)-quinolone + H2O (R11590)

Pathways:
Phenazine biosynthesis (map00405)
Metabolic pathways (map01100)
Biosynthesis of secondary metabolites (map01110)
Quorum sensing (map02024)
Biofilm formation - Pseudomonas aeruginosa (map02025)

Modules:
PQS (Pseudomonas quinolone signal) biosynthesis, anthranilate (+ octanoyl-CoA) => HHQ => PQS (M01065)

Functional classification:
Enzymes > 2. Transferases > 2.3  Acyltransferases > 2.3.1  Transferring groups other than aminoacyl groups > 2.3.1.230  2-heptyl-4(1H)-quinolone synthase

The ortholog described above: 2-heptyl-4(1H)-quinolone synthase subunit PqsC
KEGG ortholog K18002
Symbol: pqsC
EC: 2.3.1.230

Genes in model organisms:
Pseudomonas aeruginosa PAO1: pqsC

Cross-references:
COG: COG0332

References:
Bera AK et al. Structure of PqsD, a Pseudomonas quinolone signal biosynthetic enzyme, in complex with anthranilate. Biochemistry 48:8644-55 (2009) doi:10.1021/bi9009055
